Data on one enzyme class from the literature (BRENDA) (part 1 of 2)

Natural substrates and products:
- 5-[(5-phospho-1-deoxy-D-ribulos-1-ylamino)methylideneamino]-1-(5-phospho-beta-D-ribosyl)imidazole-4-carboxamide + L-glutamine -> 5-amino-1-(5-phospho-beta-D-ribosyl)imidazole-4-carboxamide + D-erythro-1-(imidazol-4-yl)glycerol 3-phosphate + L-glutamate (the enzyme catalyzes the formation of the imidazole ring in histidine biosynthesis); Saccharomyces cerevisiae, Saccharomyces cerevisiae ATCC 204508 [Chaudhuri 2003]
- 5-[(5-phospho-1-deoxy-D-ribulos-1-ylamino)methylideneamino]-1-(5-phospho-beta-D-ribosyl)imidazole-4-carboxamide + L-glutamine -> 5-amino-1-(5-phospho-beta-D-ribosyl)imidazole-4-carboxamide + D-erythro-1-(imidazol-4-yl)glycerol 3-phosphate + L-glutamate (the enzyme catalyzes the step in the histidine biosynthetic pathway located at the branch point to de novo purine biosynthesis); Thermus thermophilus [Omi 2002]
- 5-[(5-phospho-1-deoxy-D-ribulos-1-ylamino)methylideneamino]-1-(5-phospho-beta-D-ribosyl)imidazole-4-carboxamide + L-glutamine -> 5-amino-1-(5-phospho-beta-D-ribosyl)imidazole-4-carboxamide + D-erythro-1-(imidazol-4-yl)glycerol 3-phosphate + L-glutamate (the enzyme is involved in histidine biosynthesis); Escherichia coli, Escherichia coli K12, Thermotoga maritima, Thermotoga maritima ATCC 43589 [Klem 1993, Lisi 2018]
- 5-[(5-phospho-1-deoxy-D-ribulos-1-ylamino)methylideneamino]-1-(5-phospho-beta-D-ribosyl)imidazole-4-carboxamide + L-glutamine -> 5-amino-1-(5-phospho-beta-D-ribosyl)imidazole-4-carboxamide + D-erythro-1-(imidazol-4-yl)glycerol 3-phosphate + L-glutamate (the enzyme links histidine and de novo purine biosynthesis); Thermotoga maritima, Thermotoga maritima ATCC 43589 [Beismann-Driemeyer 2001, Douangamath 2002]
- 5-[(5-phospho-1-deoxy-D-ribulos-1-ylamino)methylideneamino]-1-(5-phospho-beta-D-ribosyl)imidazole-4-carboxamide + L-glutamine -> 5-amino-1-(5-phospho-beta-D-ribosyl)imidazole-4-carboxamide + D-erythro-1-(imidazol-4-yl)glycerol 3-phosphate + L-glutamate (the enzyme participates in the pathway of histidine biosynthesis); Saccharomyces cerevisiae, Saccharomyces cerevisiae ATCC 204508 [Amaro 2005]
- 5-[(5-phospho-1-deoxy-D-ribulos-1-ylamino)methylideneamino]-1-(5-phospho-beta-D-ribosyl)imidazole-4-carboxamide + L-glutamine -> 5-amino-1-(5-phospho-beta-D-ribosyl)imidazole-4-carboxamide + D-erythro-1-(imidazol-4-yl)glycerol 3-phosphate + L-glutamate (the enzyme represents a junction between histidine biosynthesis and de novo purine biosynthesis); Saccharomyces cerevisiae, Saccharomyces cerevisiae ATCC 204508 [Chittur 2000]

Substrates and products:
- 5-[(5-phospho-1-deoxy-D-ribulos-1-ylamino)methylideneamino]-1-(5-phospho-beta-D-ribosyl)imidazole-4-carboxamide + L-glutamine -> 5-amino-1-(5-phospho-beta-D-ribosyl)imidazole-4-carboxamide + D-erythro-1-(imidazol-4-yl)glycerol 3-phosphate + L-glutamate; Saccharomyces cerevisiae, Saccharomyces cerevisiae ATCC 204508, Thermotoga maritima, Thermotoga maritima ATCC 43589, Thermus thermophilus [Chaudhuri 2003, Lisi 2018, Omi 2002, Beismann-Driemeyer 2001, Chittur 2000, Douangamath 2002]
- 5-[(5-phospho-1-deoxy-D-ribulos-1-ylamino)methylideneamino]-1-(5-phospho-beta-D-ribosyl)imidazole-4-carboxamide + L-glutamine -> 5-amino-1-(5-phospho-beta-D-ribosyl)imidazole-4-carboxamide + D-erythro-1-(imidazol-4-yl)glycerol 3-phosphate + L-glutamate (4900fold upregulation of glutamine hydrolysis in the presence of an acceptor substrate. Transfer of ammonia from the glutaminase site occurs through the (beta/alpha)(8) core of the protein. The conserved K258 residue is key to productive binding and the overall stoichiometry of the reaction. The binding of the ribulosyl phosphate portion of the substrate appears to be transduced through reorientation of K258 resulting in a conformational switch at the base of the (beta/alpha)(8) core that enables the passage of ammonia through the core of the protein); Saccharomyces cerevisiae, Saccharomyces cerevisiae ATCC 204508 [Myers 2003]
- 5-[(5-phospho-1-deoxy-D-ribulos-1-ylamino)methylideneamino]-1-(5-phospho-beta-D-ribosyl)imidazole-4-carboxamide + L-glutamine -> 5-amino-1-(5-phospho-beta-D-ribosyl)imidazole-4-carboxamide + D-erythro-1-(imidazol-4-yl)glycerol 3-phosphate + L-glutamate (IGPS heterodimeric enzyme comprised of two proteins, HisH and HisF, that catalyze the hydrolysis of glutamine to produce NH3 in the HisH active site and the cyclization of ammonia with 5-[(5-phospho-1-deoxy-D-ribulos-1-ylamino)methylideneamino]-1-(5-phospho-beta-D-ribosyl)imidazole-4-carboxamide in HisF to produce 5-amino-1-(5-phospho-beta-D-ribosyl)imidazole-4-carboxamide and D-erythro-1-(imidazol-4-yl)glycerol 3-phosphate. Binding of 5-[(5-phospho-1-deoxy-D-ribulos-1-ylamino)methylideneamino]-1-(5-phospho-beta-D-ribosyl)imidazole-4-carboxamide and D-erythro-1-(imidazol-4-yl)glycerol 3-phosphate stimulates glutaminase activity in the HisH enzyme over 5000 and 100fold, respectively, despite the active sites being more than 25 A apart); Thermotoga maritima, Thermotoga maritima ATCC 43589 [Lipchock 2009]
- 5-[(5-phospho-1-deoxy-D-ribulos-1-ylamino)methylideneamino]-1-(5-phospho-beta-D-ribosyl)imidazole-4-carboxamide + L-glutamine -> 5-amino-1-(5-phospho-beta-D-ribosyl)imidazole-4-carboxamide + D-erythro-1-(imidazol-4-yl)glycerol 3-phosphate + L-glutamate (glutamine is a more efficient substrate relative to ammonium ion by a factor of 1000); Escherichia coli, Escherichia coli K12 [Klem 1993]
- 5-[(5-phospho-1-deoxy-D-ribulos-1-ylamino)methylideneamino]-1-(5-phospho-beta-D-ribosyl)imidazole-4-carboxamide + L-glutamine -> 5-amino-1-(5-phospho-beta-D-ribosyl)imidazole-4-carboxamide + D-erythro-1-(imidazol-4-yl)glycerol 3-phosphate + L-glutamate (the first domain of IGP synthase, a triad glutamine amidotransferase, hydrolyzes glutamine to form glutamate and ammonia. Its activity is tightly regulated by the binding of the substrate 5-[(5-phospho-1-deoxy-D-ribulos-1-ylamino)methylideneamino]-1-(5-phospho-beta-D-ribosyl)imidazole-4-carboxamide to its partner synthase domain. Structural elements in IGP synthase exclude water to optimize ammonia transfer); Saccharomyces cerevisiae, Saccharomyces cerevisiae ATCC 204508 [Amaro 2005]
- 5-[(5-phospho-1-deoxy-D-ribulos-1-ylamino)methylideneamino]-1-(5-phospho-beta-D-ribosyl)imidazole-4-carboxamide + NH3 -> 5-amino-1-(5-phospho-beta-D-ribosyl)imidazole-4-carboxamide + D-erythro-1-(imidazol-4-yl)glycerol 3-phosphate + H2O (the HisH subunit catalyzes Gln hydrolysis, and the HisF subunit catalyzes the cyclization of the allosteric activator 5-[(5-phospho-1-deoxy-D-ribulos-1-ylamino)methylideneamino]-1-(5-phospho-beta-D-ribosyl)imidazole-4-carboxamide. Ammonia generated in the HisH reaction traverses the dimer interface, where it is used as a substrate in the HisF reaction); Thermotoga maritima [Lisi 2017]
- 5-[(5-phospho-1-deoxy-D-ribulos-1-ylamino)methylideneamino]-1-(5-phospho-beta-D-ribosyl)imidazole-4-carboxamide + NH4+ -> 5-amino-1-(5-phospho-beta-D-ribosyl)imidazole-4-carboxamide + D-erythro-1-(imidazol-4-yl)glycerol 3-phosphate + H2O; Saccharomyces cerevisiae, Saccharomyces cerevisiae ATCC 204508 [Chaudhuri 2003, Myers 2003, Amaro 2005]
- 5-[(5-phospho-1-deoxy-D-ribulos-1-ylamino)methylideneamino]-1-(5-phospho-beta-D-ribosyl)imidazole-4-carboxamide + NH4+ -> 5-amino-1-(5-phospho-beta-D-ribosyl)imidazole-4-carboxamide + D-erythro-1-(imidazol-4-yl)glycerol 3-phosphate + H2O (ammonia-dependent ImGP synthase reaction of isolated HisF subunit); Thermotoga maritima, Thermotoga maritima ATCC 43589 [Beismann-Driemeyer 2001]
- 5-[(5-phospho-1-deoxy-D-ribulos-1-ylamino)methylideneamino]-1-(5-phospho-beta-D-ribosyl)imidazole-4-carboxamide + NH4+ -> 5-amino-1-(5-phospho-beta-D-ribosyl)imidazole-4-carboxamide + D-erythro-1-(imidazol-4-yl)glycerol 3-phosphate + H2O (glutamine is a more efficient substrate relative to ammonium ion by a factor of 1000); Escherichia coli, Escherichia coli K12 [Klem 1993]
- 5-[(5-phospho-1-deoxy-D-ribulos-1-ylamino)methylideneamino]-1-(5-phospho-beta-D-ribosyl)imidazole-4-carboxamide + NH4+ -> 5-amino-1-(5-phospho-beta-D-ribosyl)imidazole-4-carboxamide + D-erythro-1-(imidazol-4-yl)glycerol 3-phosphate + H2O (the yeast enzyme is distinguished from the Escherichia coli IGP synthase in its utilization of ammonia as a substrate); Saccharomyces cerevisiae, Saccharomyces cerevisiae ATCC 204508 [Chittur 2000]
- 5-[(5-phospho-1-deoxy-D-ribulos-1-ylamino)methylideneamino]-1-(5-phospho-ß-D-ribosyl)imidazole-4-carboxamide + NH3 -> 5-amino-1-(5-phospho-ß-D-ribosyl)imidazole-4-carboxamide + D-erythro-1-(imidazol-4-yl)glycerol 3-phosphate + H2O (IGPS heterodimeric enzyme comprised of two proteins, HisH and HisF, that catalyze the hydrolysis of glutamine to produce NH3 in the HisH active site and the cyclization of ammonia with 5-[(5-phospho-1-deoxy-D-ribulos-1-ylamino)methylideneamino]-1-(5-phospho-beta-D-ribosyl)imidazole-4-carboxamide in HisF to produce 5-amino-1-(5-phospho-beta-D-ribosyl)imidazole-4-carboxamide and D-erythro-1-(imidazol-4-yl)glycerol 3-phosphate. Binding of 5-[(5-phospho-1-deoxy-D-ribulos-1-ylamino)methylideneamino]-1-(5-phospho-beta-D-ribosyl)imidazole-4-carboxamide and D-erythro-1-(imidazol-4-yl)glycerol 3-phosphate stimulates glutaminase activity in the HisH enzyme over 5000 and 100-fold, respectively, despite the active sites being more than 25 A apart); Thermotoga maritima, Thermotoga maritima ATCC 43589 [Lipchock 2009]
- L-glutamine + H2O -> L-glutamate + NH3; Thermotoga maritima, Thermotoga maritima ATCC 43589 [Rivalta 2016, Lisi 2018]
- L-glutamine + H2O -> L-glutamate + NH3 (IGPS heterodimeric enzyme comprised of two proteins, HisH and HisF, that catalyze the hydrolysis of glutamine to produce NH3 in the HisH active site and the cyclization of ammonia with 5-[(5-phospho-1-deoxy-D-ribulos-1-ylamino)methylideneamino]-1-(5-phospho-beta-D-ribosyl)imidazole-4-carboxamide in HisF to produce 5-amino-1-(5-phospho-beta-D-ribosyl)imidazole-4-carboxamide and D-erythro-1-(imidazol-4-yl)glycerol 3-phosphate. Binding of 5-[(5-phospho-1-deoxy-D-ribulos-1-ylamino)methylideneamino]-1-(5-phospho-beta-D-ribosyl)imidazole-4-carboxamide and D-erythro-1-(imidazol-4-yl)glycerol 3-phosphate stimulates glutaminase activity in the HisH enzyme over 5000- and 100fold, respectively, despite the active sites being more than 25 A apart); Thermotoga maritima, Thermotoga maritima ATCC 43589 [Lipchock 2009]
- L-glutamine + H2O -> L-glutamate + NH3 (binding of the allosteric effector ligand 5-[(5-phospho-1-deoxy-D-ribulos-1-ylamino)methylideneamino]-1-(5-phospho-beta-D-ribosyl)imidazole-4-carboxamide stimulates millisecond timescale motions in IGPS that enhance its catalytic function. Allosteric activation decreases to 65-fold at 70°C, compared to 4200-fold at 30°C); Thermotoga maritima, Thermotoga maritima ATCC 43589 [Lisi 2018]
- L-glutamine + H2O -> L-glutamate + NH3 (the HisH subunit catalyzes Gln hydrolysis, and the HisF subunit catalyzes the cyclization of the allosteric activator 5-[(5-phospho-1-deoxy-D-ribulos-1-ylamino)methylideneamino]-1-(5-phospho-beta-D-ribosyl)imidazole-4-carboxamide. Ammonia generated in the HisH reaction traverses the dimer interface, where it is used as a substrate in the HisF reaction); Thermotoga maritima [Lisi 2017]

Activators (+):
- D-erythro-1-(imidazol-4-yl)glycerol 3-phosphate (the catalytic turnover of glutamine can be increased up to 37fold by the addition of either the product D-erythro-1-(imidazol-4-yl)glycerol 3-phosphate or the biosynthetic precursor N1-[(5'-phosphoribosyl)formimino]-5-aminoimidazole-4-carboxamide ribonucleotide); Escherichia coli [Klem 1993]
- N'-[(5'-phosphoribulosyl)formimino]-5-aminoimidazole-4-carboxamide-ribonucleotide (binding of the allosteric effector ligand stimulates millisecond timescale motions in the enzyme that enhance its catalytic function. The flexibility of the apo enzyme is nearly identical to that of its N'-[(5'-phosphoribulosyl)formimino]-5-aminoimidazole-4-carboxamide-ribonucleotide activated state at 70°C, whereas conformational motions are considerably different between the two forms of the enzyme at room temperature. Allosteric activation by N'-[(5'-phosphoribulosyl)formimino]-5-aminoimidazole-4-carboxamide-ribonucleotide decreases to 65fold at 70°C, compared to 4200fold at 30°C); Thermotoga maritima [Lisi 2018]
- N1-[(5'-phosphoribosyl)formimino]-5-aminoimidazole-4-carboxamide ribonucleotide (the catalytic turnover of glutamine can be increased up to 37fold by the addition of either the product D-erythro-1-(imidazol-4-yl)glycerol 3-phosphate or the biosynthetic precursor N1-[(5'-phosphoribosyl)formimino]-5-aminoimidazole-4-carboxamide ribonucleotide); Escherichia coli [Klem 1993]

Inhibitors (-):
- 7-benzyl-8-[(1-[[(2-hydroxyethyl)amino]methyl]propyl)amino]-1,3-dimethyl-2,3,6,7-tetrahydro-1H-2,6-purinedione (glutaminase activity is substantially suppressed upon binding of the inhibitor to the HisH-HisF interface. The allosteric inhibitor is able to uncouple motions induced by the effector ligand with essential motions in the distant active site, favoring an inactive conformation of this V-type enzyme); Thermotoga maritima [Rivalta 2016]
- albizziin (mixed-type inhibitor versus 5-[(5-phospho-1-deoxy-D-ribulos-1-ylamino)methylideneamino]-1-(5-phospho-beta-D-ribosyl)imidazole-4-carboxamide, competitive versus glutamine); Saccharomyces cerevisiae [Myers 2003]
- rPRFAR-1 (competitive inhibitor versus 5-[(5-phospho-1-deoxy-D-ribulos-1-ylamino)methylideneamino]-1-(5-phospho-beta-D-ribosyl)imidazole-4-carboxamide inhibitor, mixed-type inhibitor versus glutamine); Saccharomyces cerevisiae [Myers 2003]
- rPRFAR-2 (competitive versus 5-[(5-phospho-1-deoxy-D-ribulos-1-ylamino)methylideneamino]-1-(5-phospho-beta-D-ribosyl)imidazole-4-carboxamide); Saccharomyces cerevisiae [Myers 2003]

KM:
- 0.0015 mM for 5-[(5-phospho-1-deoxy-D-ribulos-1-ylamino)methylideneamino]-1-(5-phospho-beta-D-ribosyl)imidazole-4-carboxamide (pH 8.0, 25°C, wild-type HisH-HisF complex); Thermotoga maritima [Beismann-Driemeyer 2001]
- 0.0015 mM for 5-[(5-phospho-1-deoxy-D-ribulos-1-ylamino)methylideneamino]-1-(5-phospho-beta-D-ribosyl)imidazole-4-carboxamide (pH 8.0, 30°C, cosubstrate: L-glutamine); Escherichia coli [Klem 1993]
- 0.0016 mM for 5-[(5-phospho-1-deoxy-D-ribulos-1-ylamino)methylideneamino]-1-(5-phospho-beta-D-ribosyl)imidazole-4-carboxamide (30°C, pH 7.0, cosubstrate: L-glutamine, mutant enzyme R239K); Saccharomyces cerevisiae [Myers 2003]
- 0.0017 mM for 5-[(5-phospho-1-deoxy-D-ribulos-1-ylamino)methylideneamino]-1-(5-phospho-beta-D-ribosyl)imidazole-4-carboxamide (pH 8.5, 25°C, ammonia-dependent reaction of isolated HisF subunit, wild-type); Thermotoga maritima [Beismann-Driemeyer 2001]
- 0.0018 mM for 5-[(5-phospho-1-deoxy-D-ribulos-1-ylamino)methylideneamino]-1-(5-phospho-beta-D-ribosyl)imidazole-4-carboxamide (30°C, pH 7.0, cosubstrate: L-glutamine, mutant enzyme K360A); Saccharomyces cerevisiae [Myers 2003]
- 0.002 mM for 5-[(5-phospho-1-deoxy-D-ribulos-1-ylamino)methylideneamino]-1-(5-phospho-beta-D-ribosyl)imidazole-4-carboxamide (30°C, pH 7.0, cosubstrate: L-glutamine, mutant enzyme K258R); Saccharomyces cerevisiae [Myers 2003]
- 0.0023 mM for 5-[(5-phospho-1-deoxy-D-ribulos-1-ylamino)methylideneamino]-1-(5-phospho-beta-D-ribosyl)imidazole-4-carboxamide (30°C, pH 7.0, cosubstrate: L-glutamine, mutant enzyme K360R); Saccharomyces cerevisiae [Myers 2003]
- 0.003 mM for 5-[(5-phospho-1-deoxy-D-ribulos-1-ylamino)methylideneamino]-1-(5-phospho-beta-D-ribosyl)imidazole-4-carboxamide (30°C, pH 7.0, cosubstrate: L-glutamine, mutant enzyme R239A); Saccharomyces cerevisiae [Myers 2003]
- 0.004 mM for 5-[(5-phospho-1-deoxy-D-ribulos-1-ylamino)methylideneamino]-1-(5-phospho-beta-D-ribosyl)imidazole-4-carboxamide (pH 7.0, 30°C); Saccharomyces cerevisiae [Chittur 2000]
- 0.005 mM for 5-[(5-phospho-1-deoxy-D-ribulos-1-ylamino)methylideneamino]-1-(5-phospho-beta-D-ribosyl)imidazole-4-carboxamide (30°C, pH 7.0, cosubstrate: L-glutamine, wild-type enzyme); Saccharomyces cerevisiae [Myers 2003]
- 0.0079 mM for 5-[(5-phospho-1-deoxy-D-ribulos-1-ylamino)methylideneamino]-1-(5-phospho-beta-D-ribosyl)imidazole-4-carboxamide (30°C, pH 7.0, cosubstrate: L-glutamine, mutant enzyme R239H); Saccharomyces cerevisiae [Myers 2003]
- 0.023 mM for 5-[(5-phospho-1-deoxy-D-ribulos-1-ylamino)methylideneamino]-1-(5-phospho-beta-D-ribosyl)imidazole-4-carboxamide (pH 8.0, 30°C, cosubstrate: NH4+); Escherichia coli [Klem 1993]
- 0.046 mM for 5-[(5-phospho-1-deoxy-D-ribulos-1-ylamino)methylideneamino]-1-(5-phospho-beta-D-ribosyl)imidazole-4-carboxamide (30°C, pH 7.0, cosubstrate: NH4+, mutant enzyme K258R); Saccharomyces cerevisiae [Myers 2003]
- 0.053 mM for 5-[(5-phospho-1-deoxy-D-ribulos-1-ylamino)methylideneamino]-1-(5-phospho-beta-D-ribosyl)imidazole-4-carboxamide (30°C, pH 7.0, cosubstrate: NH4+, mutant enzyme R239A); Saccharomyces cerevisiae [Myers 2003]
- 0.055 mM for 5-[(5-phospho-1-deoxy-D-ribulos-1-ylamino)methylideneamino]-1-(5-phospho-beta-D-ribosyl)imidazole-4-carboxamide (30°C, pH 7.0, cosubstrate: NH4+, wild-type enzyme); Saccharomyces cerevisiae [Myers 2003]
- 0.065 mM for 5-[(5-phospho-1-deoxy-D-ribulos-1-ylamino)methylideneamino]-1-(5-phospho-beta-D-ribosyl)imidazole-4-carboxamide (30°C, pH 7.0, cosubstrate: NH4+, mutant enzyme K360A); Saccharomyces cerevisiae [Myers 2003]
- 0.072 mM for 5-[(5-phospho-1-deoxy-D-ribulos-1-ylamino)methylideneamino]-1-(5-phospho-beta-D-ribosyl)imidazole-4-carboxamide (30°C, pH 7.0, cosubstrate: NH4+, mutant enzyme K360R); Saccharomyces cerevisiae [Myers 2003]
- 0.075 mM for 5-[(5-phospho-1-deoxy-D-ribulos-1-ylamino)methylideneamino]-1-(5-phospho-beta-D-ribosyl)imidazole-4-carboxamide (30°C, pH 7.0, cosubstrate: NH4+, mutant enzyme R239H); Saccharomyces cerevisiae [Myers 2003]
- 0.08 mM for 5-[(5-phospho-1-deoxy-D-ribulos-1-ylamino)methylideneamino]-1-(5-phospho-beta-D-ribosyl)imidazole-4-carboxamide (30°C, pH 7.0, cosubstrate: NH4+, mutant enzyme R239K); Saccharomyces cerevisiae [Myers 2003]
- 0.098 mM for 5-[(5-phospho-1-deoxy-D-ribulos-1-ylamino)methylideneamino]-1-(5-phospho-beta-D-ribosyl)imidazole-4-carboxamide (30°C, pH 7.0, cosubstrate: L-glutamine, mutant enzyme K258A); Saccharomyces cerevisiae [Myers 2003]
- 0.139 mM for 5-[(5-phospho-1-deoxy-D-ribulos-1-ylamino)methylideneamino]-1-(5-phospho-beta-D-ribosyl)imidazole-4-carboxamide (30°C, pH 7.0, cosubstrate: NH4+, mutant enzyme K258A); Saccharomyces cerevisiae [Myers 2003]
- 0.24 mM for L-glutamine (pH 8.0, 30°C); Escherichia coli [Klem 1993]
- 0.32 mM for L-glutamine (pH 8.0, 25°C, wild-type HisH-HisF complex); Thermotoga maritima [Beismann-Driemeyer 2001]
- 1.3 mM for L-glutamine (pH 8.0, 30°C, activated by 5-[(5-phospho-1-deoxy-D-ribulos-1-ylamino)methylideneamino]-1-(5-phospho-beta-D-ribosyl)imidazole-4-carboxamide); Thermotoga maritima [Lisi 2018]
- 1.32 mM for L-glutamine (pH 8.0, 70°C, activated by 5-[(5-phospho-1-deoxy-D-ribulos-1-ylamino)methylideneamino]-1-(5-phospho-beta-D-ribosyl)imidazole-4-carboxamide); Thermotoga maritima [Lisi 2018]
- 1.35 mM for L-glutamine (pH 8.0, 40°C, activated by 5-[(5-phospho-1-deoxy-D-ribulos-1-ylamino)methylideneamino]-1-(5-phospho-beta-D-ribosyl)imidazole-4-carboxamide); Thermotoga maritima [Lisi 2018]
- 1.36 mM for L-glutamine (pH 8.0, 60°C, activated by 5-[(5-phospho-1-deoxy-D-ribulos-1-ylamino)methylideneamino]-1-(5-phospho-beta-D-ribosyl)imidazole-4-carboxamide); Thermotoga maritima [Lisi 2018]
- 1.4 mM for L-glutamine (pH 8.0, 37°C, HisF mutant enzyme V12A, activated by 1 mM 5-[(5-phospho-1-deoxy-D-ribulos-1-ylamino)methylideneamino]-1-(5-phospho-beta-D-ribosyl)imidazole-4-carboxamide); Thermotoga maritima [Lisi 2017]
- 1.64 mM for L-glutamine (pH 8.0, 50°C, activated by 5-[(5-phospho-1-deoxy-D-ribulos-1-ylamino)methylideneamino]-1-(5-phospho-beta-D-ribosyl)imidazole-4-carboxamide); Thermotoga maritima [Lisi 2018]
- 1.7 mM for L-glutamine (pH 7.0, 30°C); Saccharomyces cerevisiae [Chittur 2000]
- 1.74 mM for L-glutamine (pH 8.0, 37°C, wild-type enzyme, activated by 1 mM 5-[(5-phospho-1-deoxy-D-ribulos-1-ylamino)methylideneamino]-1-(5-phospho-beta-D-ribosyl)imidazole-4-carboxamide); Thermotoga maritima [Lisi 2017]
- 1.99 mM for L-glutamine (pH 8.0, 37°C, HisF mutant enzyme V48A, activated by 1 mM 5-[(5-phospho-1-deoxy-D-ribulos-1-ylamino)methylideneamino]-1-(5-phospho-beta-D-ribosyl)imidazole-4-carboxamide); Thermotoga maritima [Lisi 2017]
- 2.2 mM for NH4+ (pH 8.5, 25°C, ammonia-dependent reaction of isolated HisF subunit, wild-type); Thermotoga maritima [Beismann-Driemeyer 2001]
- 2.88 mM for L-glutamine (pH 8.0, 37°C, HisF mutant enzyme D98A); Thermotoga maritima [Lisi 2017]
- 2.96 mM for L-glutamine (pH 8.0, 70°C); Thermotoga maritima [Lisi 2018]
- 2.96 mM for L-glutamine (pH 8.0, 70°C, basal activity); Thermotoga maritima [Lisi 2018]
- 246 mM for NH4+ (pH 7.0, 30°C); Saccharomyces cerevisiae [Chittur 2000]
- 291 mM for NH4+ (pH 8.0, 30°C); Escherichia coli [Klem 1993]
- 3 mM for L-glutamine (pH 8.0, 37°C, HisF mutant enzyme K19A); Thermotoga maritima [Lisi 2017]
- 3.11 mM for L-glutamine (pH 8.0, 37°C, HisF mutant enzyme D98A, activated by 1 mM 5-[(5-phospho-1-deoxy-D-ribulos-1-ylamino)methylideneamino]-1-(5-phospho-beta-D-ribosyl)imidazole-4-carboxamide); Thermotoga maritima [Lisi 2017]
- 3.41 mM for L-glutamine (pH 8.0, 37°C, HisF mutant enzyme K19A, activated by 1 mM 5-[(5-phospho-1-deoxy-D-ribulos-1-ylamino)methylideneamino]-1-(5-phospho-beta-D-ribosyl)imidazole-4-carboxamide); Thermotoga maritima [Lisi 2017]
- 3.57 mM for L-glutamine (pH 8.0, 37°C, wild-type enzyme); Thermotoga maritima [Lisi 2017]
- 3.76 mM for L-glutamine (pH 8.0, 37°C, HisF mutant enzyme V48A); Thermotoga maritima [Lisi 2017]
- 3.8 mM for L-glutamine (pH 8.0, 50°C); Thermotoga maritima [Lisi 2018]
- 3.8 mM for L-glutamine (pH 8.0, 50°C, basal activity); Thermotoga maritima [Lisi 2018]
- 3.89 mM for L-glutamine (pH 8.0, 60°C); Thermotoga maritima [Lisi 2018]
- 3.89 mM for L-glutamine (pH 8.0, 60°C, basal activity); Thermotoga maritima [Lisi 2018]
- 4.12 mM for L-glutamine (pH 8.0, 37°C, HisF mutant enzyme V12A); Thermotoga maritima [Lisi 2017]
- 4.71 mM for L-glutamine (pH 8.0, 40°C); Thermotoga maritima [Lisi 2018]
- 4.71 mM for L-glutamine (pH 8.0, 40°C, basal activity); Thermotoga maritima [Lisi 2018]
- 4.91 mM for L-glutamine (pH 8.0, 30°C); Thermotoga maritima [Lisi 2018]
- 4.91 mM for L-glutamine (pH 8.0, 30°C, basal activity); Thermotoga maritima [Lisi 2018]
- for 5-[(5-phospho-1-deoxy-D-ribulos-1-ylamino)methylideneamino]-1-(5-phospho-beta-D-ribosyl)imidazole-4-carboxamide (pH 7.0, 25°C, kinetic constants are determined for wild-type and mutant enzymes); Saccharomyces cerevisiae [Amaro 2005]
- for L-glutamine (pH 7.0, 25°C, kinetic constants are determined for wild-type and mutant enzymes); Saccharomyces cerevisiae [Amaro 2005]

kcat:
- 0.00165 s-1 for L-glutamine (pH 8.0, 37°C, wild-type enzyme); Thermotoga maritima [Lisi 2017]
- 0.00173 s-1 for L-glutamine (pH 8.0, 37°C, HisF mutant enzyme V12A); Thermotoga maritima [Lisi 2017]
- 0.00311 s-1 for L-glutamine (pH 8.0, 37°C, mutant enzyme D98A); Thermotoga maritima [Lisi 2017]
- 0.00328 s-1 for L-glutamine (pH 8.0, 37°C, mutant enzyme V48A); Thermotoga maritima [Lisi 2017]
- 0.00372 s-1 for L-glutamine (pH 8.0, 30°C); Thermotoga maritima [Lisi 2018]
- 0.00372 s-1 for L-glutamine (pH 8.0, 30°C, basal activity); Thermotoga maritima [Lisi 2018]
- 0.0054 s-1 for L-glutamine (pH 8.0, 37°C, HisF mutant enzyme K19A); Thermotoga maritima [Lisi 2017]
- 0.045 s-1 for 5-[(5-phospho-1-deoxy-D-ribulos-1-ylamino)methylideneamino]-1-(5-phospho-beta-D-ribosyl)imidazole-4-carboxamide (30°C, pH 7.0, cosubstrate: L-glutamine, mutant enzyme K258A); Saccharomyces cerevisiae [Myers 2003]
- 0.0571 s-1 for L-glutamine (pH 8.0, 40°C); Thermotoga maritima [Lisi 2018]
- 0.0571 s-1 for L-glutamine (pH 8.0, 40°C, basal activity); Thermotoga maritima [Lisi 2018]
- 0.126 s-1 for 5-[(5-phospho-1-deoxy-D-ribulos-1-ylamino)methylideneamino]-1-(5-phospho-beta-D-ribosyl)imidazole-4-carboxamide (30°C, pH 7.0, cosubstrate: L-glutamine, mutant enzyme K258R); Saccharomyces cerevisiae [Myers 2003]
- 0.139 s-1 for L-glutamine (pH 8.0, 50°C); Thermotoga maritima [Lisi 2018]
- 0.139 s-1 for L-glutamine (pH 8.0, 50°C, basal activity); Thermotoga maritima [Lisi 2018]
- 0.15 s-1 for 5-[(5-phospho-1-deoxy-D-ribulos-1-ylamino)methylideneamino]-1-(5-phospho-beta-D-ribosyl)imidazole-4-carboxamide (30°C, pH 7.0, cosubstrate: NH4+, mutant enzyme R239A); Saccharomyces cerevisiae [Myers 2003]
- 0.18 s-1 for L-glutamine (pH 8.0, 37°C, HisF mutant enzyme D98A, activated by 1 mM 5-[(5-phospho-1-deoxy-D-ribulos-1-ylamino)methylideneamino]-1-(5-phospho-beta-D-ribosyl)imidazole-4-carboxamide); Thermotoga maritima [Lisi 2017]
- 0.204 s-1 for L-glutamine (pH 8.0, 70°C); Thermotoga maritima [Lisi 2018]
- 0.204 s-1 for L-glutamine (pH 8.0, 70°C, basal activity); Thermotoga maritima [Lisi 2018]
- 0.21 s-1 for 5-[(5-phospho-1-deoxy-D-ribulos-1-ylamino)methylideneamino]-1-(5-phospho-beta-D-ribosyl)imidazole-4-carboxamide (30°C, pH 7.0, cosubstrate: NH4+, mutant enzyme R239H); Saccharomyces cerevisiae [Myers 2003]
- 0.212 s-1 for L-glutamine (pH 8.0, 60°C); Thermotoga maritima [Lisi 2018]
- 0.212 s-1 for L-glutamine (pH 8.0, 60°C, basal activity); Thermotoga maritima [Lisi 2018]
- 0.24 s-1 for 5-[(5-phospho-1-deoxy-D-ribulos-1-ylamino)methylideneamino]-1-(5-phospho-beta-D-ribosyl)imidazole-4-carboxamide (30°C, pH 7.0, cosubstrate: L-glutamine, mutant enzyme K360A); Saccharomyces cerevisiae [Myers 2003]
- 0.24 s-1 for L-glutamine (pH 8.0, 37°C, HisF mutant enzyme V48A, activated by 1 mM 5-[(5-phospho-1-deoxy-D-ribulos-1-ylamino)methylideneamino]-1-(5-phospho-beta-D-ribosyl)imidazole-4-carboxamide); Thermotoga maritima [Lisi 2017]
- 0.29 s-1 for 5-[(5-phospho-1-deoxy-D-ribulos-1-ylamino)methylideneamino]-1-(5-phospho-beta-D-ribosyl)imidazole-4-carboxamide (30°C, pH 7.0, cosubstrate: L-glutamine, mutant enzyme K360R); Saccharomyces cerevisiae [Myers 2003]
- 0.3 s-1 for 5-[(5-phospho-1-deoxy-D-ribulos-1-ylamino)methylideneamino]-1-(5-phospho-beta-D-ribosyl)imidazole-4-carboxamide (30°C, pH 7.0, cosubstrate: NH4+, mutant enzyme R239K); Saccharomyces cerevisiae [Myers 2003]
- 0.31 s-1 for 5-[(5-phospho-1-deoxy-D-ribulos-1-ylamino)methylideneamino]-1-(5-phospho-beta-D-ribosyl)imidazole-4-carboxamide (30°C, pH 7.0, cosubstrate: NH4+, mutant enzyme K360R); Saccharomyces cerevisiae [Myers 2003]
- 0.4 s-1 for L-glutamine (pH 8.0, 25°C, wild-type HisH-HisF complex); Thermotoga maritima [Beismann-Driemeyer 2001]
- 0.57 s-1 for L-glutamine (pH 8.0, 37°C, HisF mutant enzyme K19A, activated by 1 mM 5-[(5-phospho-1-deoxy-D-ribulos-1-ylamino)methylideneamino]-1-(5-phospho-beta-D-ribosyl)imidazole-4-carboxamide); Thermotoga maritima [Lisi 2017]
- 0.6 s-1 for NH4+ (pH 7.0, 30°C); Saccharomyces cerevisiae [Chittur 2000]
- 0.7 s-1 for 5-[(5-phospho-1-deoxy-D-ribulos-1-ylamino)methylideneamino]-1-(5-phospho-beta-D-ribosyl)imidazole-4-carboxamide (30°C, pH 7.0, cosubstrate: NH4+, mutant enzyme K360A); Saccharomyces cerevisiae [Myers 2003]
- 0.8 s-1 for 5-[(5-phospho-1-deoxy-D-ribulos-1-ylamino)methylideneamino]-1-(5-phospho-beta-D-ribosyl)imidazole-4-carboxamide (pH 8.0, 25°C, wild-type HisH-HisF complex); Thermotoga maritima [Beismann-Driemeyer 2001]
- 0.845 s-1 for 5-[(5-phospho-1-deoxy-D-ribulos-1-ylamino)methylideneamino]-1-(5-phospho-beta-D-ribosyl)imidazole-4-carboxamide (30°C, pH 7.0, cosubstrate: NH4+, wild-type enzyme); Saccharomyces cerevisiae [Myers 2003]
- 1.88 s-1 for L-glutamine (pH 8.0, 37°C, HisF mutant enzyme V12A, activated by 1 mM 5-[(5-phospho-1-deoxy-D-ribulos-1-ylamino)methylideneamino]-1-(5-phospho-beta-D-ribosyl)imidazole-4-carboxamide); Thermotoga maritima [Lisi 2017]
- 2 s-1 for NH4+ (pH 8.5, 25°C, ammonia-dependent reaction of isolated HisF subunit, wild-type); Thermotoga maritima [Beismann-Driemeyer 2001]
- 2.2 s-1 for 5-[(5-phospho-1-deoxy-D-ribulos-1-ylamino)methylideneamino]-1-(5-phospho-beta-D-ribosyl)imidazole-4-carboxamide (pH 8.5, 25°C, ammonia-dependent reaction of isolated HisF subunit, wild-type); Thermotoga maritima [Beismann-Driemeyer 2001]
- 3.62 s-1 for L-glutamine (pH 8.0, 37°C, wild-type enzyme, activated by 1 mM 5-[(5-phospho-1-deoxy-D-ribulos-1-ylamino)methylideneamino]-1-(5-phospho-beta-D-ribosyl)imidazole-4-carboxamide); Thermotoga maritima [Lisi 2017]
- 3.9 s-1 for 5-[(5-phospho-1-deoxy-D-ribulos-1-ylamino)methylideneamino]-1-(5-phospho-beta-D-ribosyl)imidazole-4-carboxamide (30°C, pH 7.0, cosubstrate: L-glutamine, mutant enzyme R239H); Saccharomyces cerevisiae [Myers 2003]
- 3.9 s-1 for 5-[(5-phospho-1-deoxy-D-ribulos-1-ylamino)methylideneamino]-1-(5-phospho-beta-D-ribosyl)imidazole-4-carboxamide (pH 7.0, 30°C); Saccharomyces cerevisiae [Chittur 2000]
- 4.09 s-1 for L-glutamine (pH 8.0, 30°C, activated by 5-[(5-phospho-1-deoxy-D-ribulos-1-ylamino)methylideneamino]-1-(5-phospho-beta-D-ribosyl)imidazole-4-carboxamide); Thermotoga maritima [Lisi 2018]
- 4.3 s-1 for 5-[(5-phospho-1-deoxy-D-ribulos-1-ylamino)methylideneamino]-1-(5-phospho-beta-D-ribosyl)imidazole-4-carboxamide (30°C, pH 7.0, cosubstrate: L-glutamine, mutant enzyme R239A); Saccharomyces cerevisiae [Myers 2003]
- 4.37 s-1 for L-glutamine (pH 8.0, 40°C, activated by 5-[(5-phospho-1-deoxy-D-ribulos-1-ylamino)methylideneamino]-1-(5-phospho-beta-D-ribosyl)imidazole-4-carboxamide); Thermotoga maritima [Lisi 2018]
- 4.89 s-1 for L-glutamine (pH 8.0, 50°C, activated by 5-[(5-phospho-1-deoxy-D-ribulos-1-ylamino)methylideneamino]-1-(5-phospho-beta-D-ribosyl)imidazole-4-carboxamide); Thermotoga maritima [Lisi 2018]
- 5 s-1 for 5-[(5-phospho-1-deoxy-D-ribulos-1-ylamino)methylideneamino]-1-(5-phospho-beta-D-ribosyl)imidazole-4-carboxamide (30°C, pH 7.0, cosubstrate: NH4+, mutant enzyme K258R); Saccharomyces cerevisiae [Myers 2003]
- 5.2 s-1 for L-glutamine (pH 7.0, 30°C); Saccharomyces cerevisiae [Chittur 2000]
- 5.4 s-1 for 5-[(5-phospho-1-deoxy-D-ribulos-1-ylamino)methylideneamino]-1-(5-phospho-beta-D-ribosyl)imidazole-4-carboxamide (30°C, pH 7.0, cosubstrate: L-glutamine, wild-type enzyme); Saccharomyces cerevisiae [Myers 2003]
- 5.4 s-1 for 5-[(5-phospho-1-deoxy-D-ribulos-1-ylamino)methylideneamino]-1-(5-phospho-beta-D-ribosyl)imidazole-4-carboxamide (30°C, pH 7.0, cosubstrate: NH4+, mutant enzyme K258A); Saccharomyces cerevisiae [Myers 2003]
- 5.5 s-1 for L-glutamine (pH 8.0, 60°C, activated by 5-[(5-phospho-1-deoxy-D-ribulos-1-ylamino)methylideneamino]-1-(5-phospho-beta-D-ribosyl)imidazole-4-carboxamide); Thermotoga maritima [Lisi 2018]
- 5.92 s-1 for L-glutamine (pH 8.0, 70°C, activated by 5-[(5-phospho-1-deoxy-D-ribulos-1-ylamino)methylideneamino]-1-(5-phospho-beta-D-ribosyl)imidazole-4-carboxamide); Thermotoga maritima [Lisi 2018]
- 6.1 s-1 for 5-[(5-phospho-1-deoxy-D-ribulos-1-ylamino)methylideneamino]-1-(5-phospho-beta-D-ribosyl)imidazole-4-carboxamide (pH 8.0, 30°C, cosubstrate: NH4+); Escherichia coli [Klem 1993]
- 8.5 s-1 for 5-[(5-phospho-1-deoxy-D-ribulos-1-ylamino)methylideneamino]-1-(5-phospho-beta-D-ribosyl)imidazole-4-carboxamide (pH 8.0, 30°C, cosubstrate: L-glutamine); Escherichia coli [Klem 1993]
- 8.7 s-1 for 5-[(5-phospho-1-deoxy-D-ribulos-1-ylamino)methylideneamino]-1-(5-phospho-beta-D-ribosyl)imidazole-4-carboxamide (30°C, pH 7.0, cosubstrate: L-glutamine, mutant enzyme R239K); Saccharomyces cerevisiae [Myers 2003]
- 8.8 s-1 for NH4+ (pH 8.0, 30°C); Escherichia coli [Klem 1993]
- 9.1 s-1 for L-glutamine (pH 8.0, 30°C); Escherichia coli [Klem 1993]
- for 5-[(5-phospho-1-deoxy-D-ribulos-1-ylamino)methylideneamino]-1-(5-phospho-beta-D-ribosyl)imidazole-4-carboxamide (pH 7.0, 25°C, kinetic constants are determined for wild-type and mutant enzymes); Saccharomyces cerevisiae [Amaro 2005]
- for L-glutamine (pH 7.0, 25°C, kinetic constants are determined for wild-type and mutant enzymes); Saccharomyces cerevisiae [Amaro 2005]

Enzyme: EC 4.3.2.10: imidazole glycerol-phosphate synthase.
BRENDA pathways: glutamate and glutamine metabolism; histidine metabolism
KEGG pathways: Alanine, aspartate and glutamate metabolism; Biosynthesis of secondary metabolites; Histidine metabolism
MetaCyc pathways: L-asparagine biosynthesis III (tRNA-dependent); L-citrulline biosynthesis; L-glutamate biosynthesis I; L-glutamine degradation I; L-histidine biosynthesis; ammonia assimilation cycle III; glutaminyl-tRNAgln biosynthesis via transamidation
Protein:
- Escherichia coli, Escherichia coli K12 [Klem 1993]
- A4WHB6, A4WHA5 (A4WHB6: subunit HisF, A4WHA5: subunit HisH); Pyrobaculum arsenaticum, Pyrobaculum arsenaticum DSM 13514 [Holinski 2017]
- HIS7 (P33734); Saccharomyces cerevisiae, Saccharomyces cerevisiae ATCC 204508 [Chaudhuri 2003, Myers 2003, Amaro 2005, Chittur 2000]
- hisF (Q5NMD6), hisH (Q5NMD4) (Q5NMD6: subunit HisF, Q5NMD4: subunit HisH); Zymomonas mobilis, Zymomonas mobilis ZM4 [Holinski 2017]
- hisF (Q8ZY16), hisH (Q8ZY40) (Q8ZY16: subunit HisF, Q8ZY40: subunit HisH); Pyrobaculum aerophilum, Pyrobaculum aerophilum DSM 7523 [Banfield 2001]
- hisF (Q9X0C6), hisH (Q9X0C8) (Q9X0C6: subunit HisF, Q9X0C8: subunit HisH); Thermotoga maritima, Thermotoga maritima ATCC 43589 [Beismann-Driemeyer 2001, Lipchock 2009, Liebold 2010, Douangamath 2002]
- hisF (Q9X0C6), hisH (Q9X0C8) (hisF (Q9X0C6), hisH (Q9X0C8): Q9X0C6: subunit HisF, Q9X0C8: subunit HisH; hisH (Q9X0C8), hisF (Q9X0C6): Q9X0C8: subunit HisH, Q9X0C6: subunit HisF); Thermotoga maritima, Thermotoga maritima ATCC 43589 [Lisi 2018]
- hisH (Q7SIC0), hisF (Q7SIB9) (Q7SIC0: subunit HisH, Q7SIB9: subunit HisF); Thermus thermophilus [Omi 2002]
- hisH (Q9X0C8), hisF (Q9X0C6) (Q9X0C8: subunit HisH, Q9X0C6: subunit HisF); Thermotoga maritima, Thermotoga maritima ATCC 43589 [Rivalta 2016, Lisi 2017]
- HISN4 (Q9SZ30); Arabidopsis thaliana [Fujimori 1998]

References:
[Banfield 2001] Banfield, M.J.; Lott, J.S.; Arcus, V.L.; McCarthy, A.A.; Baker, E.N. Structure of HisF, a histidine biosynthetic protein from Pyrobaculum aerophilum (2001), Acta Crystallogr. Sect. D, 57, 1518-1525 .
[Klem 1993] Klem, T.J.; Davisson, V.J. Imidazole glycerol phosphate synthase the glutamine amidotransferase in histidine biosynthesis (1993), Biochemistry, 32, 5177-5186 .
[Chaudhuri 2003] Chaudhuri, B.N.; Lange, S.C.; Myers, R.S.; Davisson, V.J.; Smith, J.L. Toward understanding the mechanism of the complex cyclization reaction catalyzed by imidazole glycerolphosphate synthase crystal structures of a ternary complex and the free enzyme (2003), Biochemistry, 42, 7003-7012 .
[Myers 2003] Myers, R.S.; Jensen, J.R.; Deras, I.L.; Smith, J.L.; Davisson, V.J. Substrate-induced changes in the ammonia channel for imidazole glycerol phosphate synthase (2003), Biochemistry, 42, 7013-7022 .
[Rivalta 2016] Rivalta, I.; Lisi, G.P.; Snoeberger, N.S.; Manley, G.; Loria, J.P.; Batista, V.S. Allosteric communication disrupted by a small molecule binding to the imidazole glycerol phosphate synthase protein-protein interface (2016), Biochemistry, 55, 6484-6494 .
[Amaro 2005] Amaro, R.E.; Myers, R.S.; Davisson, V.J.; Luthey-Schulten, Z.A. Structural elements in IGP synthase exclude water to optimize ammonia transfer (2005), Biophys. J., 89, 475-487 .
[Fujimori 1998] Fujimori, K.; Ohta, D. An Arabidopsis cDNA encoding a bifunctional glutamine amidotransferase/cyclase suppresses the histidine auxotrophy of a Saccharomyces cerevisiae his7 mutant (1998), FEBS Lett., 428, 229-234 .
[Lisi 2018] Lisi, G.; Currier, A.; Loria, J. Glutamine hydrolysis by imidazole glycerol phosphate synthase displays temperature dependent allosteric activation (2018), Front. Mol. Biosci., 5, 4 .
[Omi 2002] Omi, R.; Mizuguchi, H.; Goto, M.; Miyahara, I.; Hayashi, H.; Kagamiyama, H.; Hirotsu, K. Structure of imidazole glycerol phosphate synthase from Thermus thermophilus HB8 open-closed conformational change and ammonia tunneling (2002), J. Biochem., 132, 759-765 .
[Beismann-Driemeyer 2001] Beismann-Driemeyer, S.; Sterner, R. Imidazole glycerol phosphate synthase from Thermotoga maritima. Quaternary structure, steady-state kinetics, and reaction mechanism of the bienzyme complex (2001), J. Biol. Chem., 276, 20387-20396 .
[Lipchock 2009] Lipchock, J.; Loria, J.P. Millisecond dynamics in the allosteric enzyme imidazole glycerol phosphate synthase (IGPS) from Thermotoga maritima (2009), J. Biomol. NMR, 45, 73-84 .
[Lisi 2017] Lisi, G.P.; East, K.W.; Batista, V.S.; Loria, J.P. Altering the allosteric pathway in IGPS suppresses millisecond motions and catalytic activity (2017), Proc. Natl. Acad. Sci. USA, 114, E3414-E3423 .
[Chittur 2000] Chittur, S.V.; Chen, Y.; Davisson, V.J. Expression and purification of imidazole glycerol phosphate synthase from Saccharomyces cerevisiae (2000), Protein Expr. Purif., 18, 366-377 .
[Liebold 2010] Liebold, C.; List, F.; Kalbitzer, H.R.; Sterner, R.; Brunner, E. The interaction of ammonia and xenon with the imidazole glycerol phosphate synthase from Thermotoga maritima as detected by NMR spectroscopy (2010), Protein Sci., 19, 1774-1782 .
[Holinski 2017] Holinski, A.; Heyn, K.; Merkl, R.; Sterner, R. Combining ancestral sequence reconstruction with protein design to identify an interface hotspot in a key metabolic enzyme complex (2017), Proteins, 85, 312-321 .
[Douangamath 2002] Douangamath, A.; Walker, M.; Beismann-Driemeyer, S.; Vega-Fernandez, M.C.; Sterner, R.; Wilmanns, M. Structural evidence for ammonia tunneling across the (beta alpha)(8) barrel of the imidazole glycerol phosphate synthase bienzyme complex (2002), Structure, 10, 185-193 .